Histone-lysine N-methyltransferase MLL4 (gene WBP7, UniProt Q9UMN6, HMDBP09020, locus 19q13.1); also called KMT2D, Lysine N-methyltransferase 2D, Myeloid/lymphoid or mixed-lineage leukemia protein 4, Trithorax homolog 2, WBP-7, WW domain-binding protein 7, Lysine N-methyltransferase 2B, KMT2B

Organism: Homo sapiens
EC: 2.1.1.364
Location: Nucleus
General function: Involved in DNA binding
Specific function: Histone methyltransferase. Methylates 'Lys-4' of histone H3. H3 'Lys-4' methylation represents a specific tag for epigenetic transcriptional activation. Plays a central role in beta-globin locus transcription regulation by being recruited by NFE2. Plays an important role in controlling bulk H3K4me during oocyte growth and preimplantation development. Required during the transcriptionally active period of oocyte growth for the establishment and/or maintenance of bulk H3K4 trimethylation (H3K4me3), global transcriptional silencing that preceeds resumption of meiosis, oocyte survival and normal zygotic genome activation.
Domains: PHD (PF00628), SET (PF00856), FYRC (PF05965), FYRN (PF05964), zf-CXXC (PF02008)

Reactions
S-Adenosylmethionine + L-lysine-[histone] = S-Adenosylhomocysteine + N(6)-methyl-L-lysine-[histone] (experimental data)
Protein lysine + S-Adenosylmethionine = Protein N6-methyl-L-lysine + S-Adenosylhomocysteine (experimental data; R03875)
S-Adenosylmethionine + Protein N6-methyl-L-lysine = S-Adenosylhomocysteine + Protein N6,N6-dimethyl-L-lysine (experimental data; R04866)
S-Adenosylmethionine + Protein N6,N6-dimethyl-L-lysine = S-Adenosylhomocysteine + Protein N6,N6,N6-trimethyl-L-lysine (experimental data; R04867)

Pathways
Lysine degradation (map00310)

Associated metabolites
S-Adenosylmethionine; L-Lysine; S-Adenosylhomocysteine

Gene Ontology
Biological process: transcription, DNA-dependent; ovulation; gene silencing; histone H3-K4 trimethylation; chromatin-mediated maintenance of transcription; oocyte differentiation; ovarian follicle development; regulation of histone H3-K4 methylation
Cellular component: histone methyltransferase complex
Component: methyltransferase complex; histone methyltransferase complex; macromolecular complex; protein complex; nucleus; intracellular membrane-bounded organelle; membrane-bounded organelle; organelle
Function: transferase activity, transferring one-carbon groups; cation binding; metal ion binding; binding; catalytic activity; transition metal ion binding; zinc ion binding; transferase activity; protein binding; dna binding; methyltransferase activity; protein methyltransferase activity; protein-lysine n-methyltransferase activity; histone-lysine n-methyltransferase activity; histone methyltransferase activity (h3-k4 specific); ion binding; nucleic acid binding
Molecular function: zinc ion binding; histone methyltransferase activity (H3-K4 specific); DNA binding; metal ion binding; sequence-specific DNA binding transcription factor activity
Process: cellular component organization at cellular level; regulation of transcription, dna-dependent; regulation of transcription; cellular process; regulation of macromolecule metabolic process; organelle organization; chromosome organization; chromatin organization; regulation of gene expression; chromatin modification; biological regulation; regulation of biological process; regulation of metabolic process

References
PMID 15489334, PMID 19608861, PMID 18669648, PMID 19690332, PMID 15302935, PMID 17081983, PMID 19413330, PMID 15057824, PMID 9205841, PMID 17500065, PMID 10637508, PMID 10409430, PMID 17825402